Ins2: innate immunity interactions
Curated in InnateDB. Organism: Mus musculus.

- Ins2 interacts with Alx3 (physical association; Ins2 dna). chromatin immunoprecipitation assay, epithelial cell of pancreas, pancreatic cancer cell line, PMID 16825292